References for The Putative Transporter Auxiliary Factor AuxA (AuxA) Family (TC 9.B.414)
============================================================

Mikkelsen, K., W. Sirisarn, O. Alharbi, M. Alharbi, H. Liu, K. Nøhr-Meldgaard, K. Mayer, M. Vestergaard, L.A. Gallagher, J.P. Derrick, A.J. McBain, J. Biboy, W. Vollmer, J.P. O'Gara, T. Grunert, H. Ingmer, and G. Xia. (2021). The Novel Membrane-Associated Auxiliary Factors AuxA and AuxB Modulate β-lactam Resistance in MRSA by stabilizing Lipoteichoic Acids. Int J Antimicrob Agents 106283. [Epub: Ahead of Print]